Protein ubiquitination in African swine fever virus (isolate Warthog/Namibia/Wart80/1980) (ASFV)

Class: Protein modification

Member: Ubiquitin-conjugating enzyme E2, gene UBC (War-154), UniProt P0C8G5, EC 2.3.2.23
  S-ubiquitinyl-[E1 ubiquitin-activating enzyme]-L-cysteine + [E2 ubiquitin-conjugating enzyme]-L-cysteine = [E1 ubiquitin-activating enzyme]-L-cysteine + S-ubiquitinyl-[E2 ubiquitin-conjugating enzyme]-L-cysteine.
  Cofactors: Mg(2+)
  Location: Host cytoplasm. Host nucleus. Virion
  Evidence for the pathway: by similarity
